Organism: Homo sapiens
Type: enzyme
Location: Cytoplasm
General function: Involved in ATP binding
Specific function: In cooperation with other chaperones, Hsp70s stabilize preexistent proteins against aggregation and mediate the folding of newly translated polypeptides in the cytosol as well as within organelles. These chaperones participate in all these processes through their ability to recognize nonnative conformations of other proteins. They bind extended peptide segments with a net hydrophobic character exposed by polypeptides during translation and membrane translocation, or following stress-induced damage. In case of rotavirus A infection, serves as a post-attachment receptor for the virus to facilitate entry into the cell
Domains: HSP70 (PF00012)

Associated metabolites
Carnosine (PMID 16945336); Adenosine triphosphate

Gene Ontology
Function: binding; nucleoside binding; purine nucleoside binding; adenyl nucleotide binding; adenyl ribonucleotide binding; atp binding

References
PMID 14574404, PMID 15489334, PMID 19608861, PMID 18691976, PMID 17081983, PMID 19413330, PMID 16964243, PMID 18083107, PMID 17287340, PMID 14656967, PMID 1700760, PMID 3931075, PMID 2538825, PMID 3786141, PMID 11274138, PMID 12853476, PMID 15963462, PMID 17233114, PMID 16537599, PMID 17289661, PMID 18620420, PMID 10216320

Protein: Heat shock 70 kDa protein 1A/1B (gene HSPA1A, UniProt P08107, HMDBP02419, locus 6p21.3); also called HSP70-1/HSP70-2, HSP70.1/HSP70.2, Heat shock 70 kDa protein 1/2